Curated chemical-gene interactions, Comparative Toxicogenomics Database
Organism: Cricetulus griseus

The compound results in increased expression of protein:
- RB1, SP1 (PMID 14653808)

The compound results in increased activity of protein:
- DHFR (PMID 14653808)

Compound: Roscovitine (MeSH D000077546)
